MNXR155797: Dehydrogenation of gliclazide to dehydro-gliclazide in hepatocytes

Reaction: H(+) (MNXM1) + NADPH (MNXM738702) + Dehydro-gliclazide (MNXM744689) = gliclazide (MNXM55072) + NADP(+) (MNXM5)
Mass and charge balanced.
Compounds:
- H(+) (MNXM1; mnx:PROTON), H, charge 1, SMILES [H+]
- NADPH (MNXM738702; chebi:57783), C21H26N7O17P3, charge -4, SMILES NC(=O)C1=CN([C@@H]2O[C@H](COP(=O)([O-])OP(=O)([O-])OC[C@H]3O[C@@H](N4C=NC5=C4N=CN=C5N)[C@H](OP(=O)([O-])[O-])[C@@H]3O)[C@@H](O)[C@H]2O)C=CC1
- Dehydro-gliclazide (MNXM744689; biggM:dhglz), C15H19N3O3S, charge 0, SMILES CC1=CC=C(S(=O)(=O)NC(=O)NN2CC3C=CCC3C2)C=C1
- gliclazide (MNXM55072; chebi:31654), C15H21N3O3S, charge 0, SMILES CC1=CC=C(S(=O)(=O)NC(=O)NN2CC3CCCC3C2)C=C1
- NADP(+) (MNXM5; chebi:58349), C21H25N7O17P3, charge -3, SMILES NC(=O)C1=CC=C[N+]([C@@H]2O[C@H](COP(=O)([O-])OP(=O)([O-])OC[C@H]3O[C@@H](N4C=NC5=C4N=CN=C5N)[C@H](OP(=O)([O-])[O-])[C@@H]3O)[C@@H](O)[C@H]2O)=C1

The same reaction in each source database:
- BiGG DHGLZhc (Dehydrogenation of gliclazide to dehydro-gliclazide in hepatocytes): H+ + Nicotinamide adenine dinucleotide phosphate - reduced + Dehydro-gliclazide = Nicotinamide adenine dinucleotide phosphate + Gliclazide
- VMH DHGLZhc: Nicotinamide adenine dinucleotide phosphate + Gliclazide => h + Nicotinamide adenine dinucleotide phosphate - reduced + dehydro-gliclazide
